Pathway figure: Transforming Growth Factor-Beta Orchestrates Tumour and Bystander Cells in B-Cell Non-Hodgkin Lymphoma
Paper: Transforming Growth Factor-Beta Orchestrates Tumour and Bystander Cells in B-Cell Non-Hodgkin Lymphoma. Matthew A. Timmins, et al. Cancers (Basel). 2022 Apr;14(7):1772. PMC8996985, F3
Candidate Homo sapiens genes, from OCR of the figure and alias matching: SMAD2, SMAD3, SMAD6, SMAD7, SMAD4, SMAD1, SMAD5
Candidate Mus musculus genes, from OCR of the figure and alias matching: Smad2, Smad3, Smad6, Smad7, T2, Smad4, Smad1, Smad5

Caption: Overview of core TGFB signalling. In the canonical pathway, active TGFB binds to preformed dimers of type-1 (TGFBR1) and type-2 (TGFBR2) receptors to form a heterotetrametric active receptor complex. The constitutively active type-2 receptor activates type-1 receptor kinase activity, allowing recruitment and phosphorylation of R-SMADs and the formation of complexes with SMAD4. These SMAD4 complexes translocate to the nucleus and regulate gene expression in combination with transcription factors, histone-modifying enzymes, and chromatin remodelling complexes. TGFB receptor activation can also trigger non-SMAD-mediated signalling (non-canonical) including activation of MAPK, PI3K, or Rho GTPases. Figure generated using Biorender.com (accessed 28 February 2022).
